2-(L-cystein-S-yl)-2-(1H-indol-3-yl)-acetonitrile + reduced [NADPH--hemoprotein reductase] + O2 = (R)-dihydrocamalexate + hydrogen cyanide + oxidized [NADPH--hemoprotein reductase] + 2 H2O + 2 H(+)
Rhea reaction RHEA:10452

Left side:
- 2-(L-cystein-S-yl)-2-(1H-indol-3-yl)-acetonitrile [L-Cys(IAN) zwitterion]: CHEBI:79191; formula C13H13N3O2S, charge 0; SMILES N#CC(SC[C@H]([NH3+])C(=O)[O-])c1c[nH]c2ccccc12
- reduced [NADPH--hemoprotein reductase]: GENERIC:11964; reactive part FMNH2 (CHEBI:57618)
- O2 [dioxygen]: CHEBI:15379; formula O2, charge 0; SMILES O=O
Right side:
- (R)-dihydrocamalexate: CHEBI:79200; formula C12H9N2O2S, charge -1; SMILES O=C([O-])[C@@H]1CSC(c2c[nH]c3ccccc23)=N1
- hydrogen cyanide: CHEBI:18407; formula CHN, charge 0; SMILES C#N
- oxidized [NADPH--hemoprotein reductase]: GENERIC:11965; reactive part FMN (CHEBI:58210)
- 2 x H2O [water]: CHEBI:15377; formula H2O, charge 0; SMILES O
- 2 x H(+) [hydron]: CHEBI:15378; formula H, charge 1; SMILES [H+]
Reaction SMILES (left to right): N#CC(SC[C@H]([NH3+])C(=O)[O-])/C1=C/NC2=CC=CC=C21.CC1=C(C)C=C2C(=C1)NC1=C(NC(=O)NC1=O)N2C[C@H](O)[C@H](O)[C@H](O)COP(=O)([O-])[O-].O=O>>[H]N1C=C(C2=N[C@H](C(=O)[O-])CS2)C2=CC=CC=C21.C#N.CC1=C(C)C=C2C(=C1)/N=C1/C(=O)[N-]C(=O)N=C1N2C[C@H](O)[C@H](O)[C@H](O)COP(=O)([O-])[O-].[H]O[H].[H]O[H].[H+].[H+]
Status: approved, chemically balanced.
Cross-references: MetaCyc RXN-11666; KEGG R11814
Comment: RHEA:10452 part of RHEA:52776

Enzymes curated in Swiss-Prot (1 proteins, 1 organisms):
- Arabidopsis thaliana (Mouse-ear cress): CYP71B15, Bifunctional dihydrocamalexate synthase/camalexin synthase (Q9LW27; physiological direction left-to-right; experimental; PMID:16766671, PMID:19567706)

Literature: PMID:16766671, PMID:17220363, PMID:19567706, PMID:21712415
